Curated lipid reactions of one Homo sapiens enzyme (SwissLipids):

1. octanoyl-CoA + H2O => H+ + CoA + octanoate (RHEA:30144)
2. H2O + decanoyl-CoA => decanoate + H+ + CoA (RHEA:40060)
3. tetradecanoyl-CoA + H2O => CoA + H+ + tetradecanoate (RHEA:40120)
4. butanoyl-CoA + H2O => CoA + H+ + butyrate (RHEA:40112)
5. H2O + isobutanoyl-CoA => isobutanoate + CoA + H+ (RHEA:40800)
6. H2O + acetyl-CoA => acetate + H+ + CoA (RHEA:20290)

Together, these records describe ACOT8 (Acyl-coenzyme A thioesterase 8, O14734), Homo sapiens.